Pathway figure: Proposed signaling pathways that modulate ManLAM-induced iNOS expression
Paper: Induction of Inducible Nitric Oxide Synthase-NO· by Lipoarabinomannan of Mycobacterium tuberculosis Is Mediated  by MEK1-ERK, MKK7-JNK, and NF-κB Signaling Pathways. Edward D. Chan, et al. Infect Immun. 2001 Apr;69(4):2001-2010. PMC98123, F8

Caption: Diagram of the proposed signaling pathways that modulate ManLAM-induced iNOS expression. The required IFN-γ costimulus pathway utilizing transcription factors IRF-1 and Stat1α is also shown.
